Pathway: glycine biosynthesis
Organism: Myxococcus xanthus (strain DK1622)

Class: Amino-acid biosynthesis

Sub-pathway: glycine from L-serine
Step 1 of 1: Serine hydroxymethyltransferase, gene glyA (MXAN_4766), UniProt Q1D345, EC 2.1.2.1
  (6R)-5,10-methylene-5,6,7,8-tetrahydrofolate + glycine + H2O = (6S)-5,6,7,8-tetrahydrofolate + L-serine [RHEA:15481]
  Cofactors: pyridoxal 5'-phosphate
  Location: Cytoplasm
  Function: Catalyzes the reversible interconversion of serine and glycine with tetrahydrofolate (THF) serving as the one-carbon carrier. This reaction serves as the major source of one-carbon groups required for the biosynthesis of purines, thymidylate, methionine, and other important biomolecules. Also exhibits THF-independent aldolase activity toward beta-hydroxyamino acids, producing glycine and aldehydes, via a retro-aldol mechanism.
  Evidence for the pathway: by sequence model
